MNXR201271: GlcNAc-beta-1,3-Gal beta-1,6-N-acetylglucosaminyltransferase (distally acting)

Reaction: UDP + beta-D-GlcNAc-(1->3)-[beta-D-GlcNAc-(1->6)]-beta-D-Gal-(1->4)-beta-D-GlcNAc-R = UDP-N-acetyl-alpha-D-glucosamine + an N-acetyl-beta-D-glucosaminyl-(1->3)-beta-D-galactosyl-(1->4)-N-acetyl-beta-D-glucosaminyl derivative
Not balanced or not checked.
Compounds:
- UDP (MNXM1102128; chebi:58223), C9H11N2O12P2, charge -3, SMILES O=C1C=CN([C@@H]2O[C@H](COP(=O)([O-])OP(=O)([O-])[O-])[C@@H](O)[C@H]2O)C(=O)N1
- beta-D-GlcNAc-(1->3)-[beta-D-GlcNAc-(1->6)]-beta-D-Gal-(1->4)-beta-D-GlcNAc-R (MNXM1561068; chebi:184298), C30H50N3O21*, charge 0, SMILES [*]O[C@@H]1O[C@H](CO)[C@@H](O[C@@H]2O[C@H](CO[C@@H]3O[C@H](CO)[C@@H](O)[C@H](O)[C@H]3NC(C)=O)[C@H](O)[C@H](O[C@@H]3O[C@H](CO)[C@@H](O)[C@H](O)[C@H]3NC(C)=O)[C@H]2O)[C@H](O)[C@H]1NC(C)=O
- UDP-N-acetyl-alpha-D-glucosamine (MNXM1104529; chebi:57705), C17H25N3O17P2, charge -2, SMILES CC(=O)N[C@H]1[C@@H](OP(=O)([O-])OP(=O)([O-])OC[C@H]2O[C@@H](N3C=CC(=O)NC3=O)[C@H](O)[C@@H]2O)O[C@H](CO)[C@@H](O)[C@@H]1O
- an N-acetyl-beta-D-glucosaminyl-(1->3)-beta-D-galactosyl-(1->4)-N-acetyl-beta-D-glucosaminyl derivative (MNXM730725; chebi:134090), C22H37N2O16*, charge 0, SMILES [*]O[C@@H]1O[C@H](CO)[C@@H](O[C@@H]2O[C@H](CO)[C@H](O)[C@H](O[C@@H]3O[C@H](CO)[C@@H](O)[C@H](O)[C@H]3NC(C)=O)[C@H]2O)[C@H](O)[C@H]1NC(C)=O
EC numbers: 2.4.1.386 (GlcNAc-beta-1,3-Gal beta-1,6-N-acetylglucosaminyltransferase (distally acting))

The same reaction in each source database:
- Rhea 69480: an N-acetyl-beta-D-glucosaminyl-(1->3)-beta-D-galactosyl-(1->4)-N-acetyl-beta-D-glucosaminyl derivative + UDP-N-acetyl-alpha-D-glucosamine = beta-D-GlcNAc-(1->3)-[beta-D-GlcNAc-(1->6)]-beta-D-Gal-(1->4)-beta-D-GlcNAc-R + UDP + H(+)
